Pathway figure: Overview of inflammatory processes
Paper: Advancing the Landscape of RNAi Nanotherapeutics for Ischemic Heart Disease. Han Gao, et al. Adv Mater. 2026 Feb 17;38(17). PMC13003919, F3
Possible Homo sapiens genes, matched automatically to the figure's text: NLRP3, CCL7, TFPI

Caption: (a) Overview of inflammatory processes. At the early stages of atherosclerosis, activated platelets secrete chemokines (such as C‐C motif chemokine 5 (CCL5)) that promote adhesion of monocytes and neutrophils. Neutrophils themselves secrete chemotactic granule proteins (including cathelicidin, cathepsin G, and CCL2), thus paving the way for arterial monocyte infiltration. The chemokine milieu is supplemented by chemokines secreted by activated smooth muscle cells (SMCs), such as CCL2 and CCL5. In progressing atherosclerotic lesions, medial SMCs migrate towards the developing fibrous cap where they undergo clonal expansion. SMC lipid loading triggers phenotype switching towards SMCs that express α‐smooth muscle actin (αSMA+ SMCs), macrophage‐like SMCs, and smooth muscle foam cells. Heightened lipid loading of SMCs induces SMC apoptosis and, if not cleared quickly, necrosis. SMCs also undergo cell death after interaction with histone H4 presented in neutrophil extracellular traps (NETs). NET‐associated cytotoxicity is observed during plaque erosion when NETs released at sites of disturbed flow induce endothelial cell desquamation. In systemic infections with Gram‐negative organisms, which produce lipopolysaccharide (LPS), NET‐associated histones promote the adhesion of monocytes, hence contributing to accelerated plaque growth under these conditions. Monocyte‐derived macrophages ingest modified lipids and, in response, secrete inflammatory chemokines and cytokines. Excessive lipid uptake triggers macrophage proliferation or even cell death. (b–d) Core inflammatory processes fueled by SMCs (part b), macrophages (part c), and neutrophils (part d). (b) Cholesterol uptake induces cell death in SMCs. SMC death, in turn, reduces the amount of extracellular matrix that is produced, which further fuels SMC death. Senescent SMCs release pro‐inflammatory cytokines and matrix‐degrading enzymes, including matrix metalloproteinases (MMPs). (c) Priming and activation of the NACHT, LRR, and PYD domains‐containing protein 3 (NLRP3) inflammasome. Priming by cholesterol crystals, modified lipids such as oxidized low‐density lipoproteins (oxLDL) or impaired cholesterol efflux triggers the nuclear factor‐κB (NF‐κB) signalling pathway, promoting the transcription of NLRP3 and pro‐IL‐1β. Assembly of the NLRP3 inflammasome induces activation of caspase 1, which cleaves pro‐IL‐1β into mature IL‐1β. (d) Release of NETs is triggered by cholesterol crystals, LPS, modified lipids, and chemokines such as CCL7. NETs exert cytotoxicity by means of NET‐resident histones, prime the NLRP3 inflammasome in macrophages, and induce coagulation by cleavage of factor XII and tissue factor pathway inhibitor (TFPI), and by direct platelet activation. Reproduced with permission [73]. Copyright 2021, Springer Nature
